# Dihydrostreptomycin
KEGG compound C01023

Properties:
* Formula: C21H41N7O12
* Exact mass: 583.2813
* Mol weight: 583.59

Comment:
* Same as: D07840

Cross-references:
* CAS: 128-46-1
* PubChem: 4268
* ChEBI: 38291
* PDB-CCD: 71R[PDBj]
* NIKKAJI: J10.276H
